An enzyme

Reaction:
2 GDP-alpha-D-mannose + bis(myo-inositol) 1,3'-phosphate = 2 GDP + 2-O-(beta-D-mannosyl-(1->2)-beta-D-mannosyl)-bis(myo-inositol) 1,3'-phosphate (overall reaction)
(1a) GDP-alpha-D-mannose + bis(myo-inositol) 1,3'-phosphate = GDP + 2-O-(beta-D-mannosyl)-bis(myo-inositol) 1,3'-phosphate
(1b) GDP-alpha-D-mannose + 2-O-(beta-D-mannosyl)-bis(myo-inositol) 1,3'-phosphate = GDP + 2-O-(beta-D-mannosyl-(1->2)-beta-D-mannosyl)-bis(myo-inositol) 1,3'-phosphate

Reactions in KEGG:
2 GDP-mannose + Bis(myo-inositol) 1,3'-phosphate <=> 2 GDP + 2-O-(beta-D-Mannosyl-(1->2)-beta-D-mannosyl)-bis(myo-inositol) 1,3'-phosphate (R12338)
GDP-mannose + Bis(myo-inositol) 1,3'-phosphate <=> GDP + 2-O-(beta-D-Mannosyl)-bis(myo-inositol) 1,3'-phosphate (R12339)
GDP-mannose + 2-O-(beta-D-Mannosyl)-bis(myo-inositol) 1,3'-phosphate <=> GDP + 2-O-(beta-D-Mannosyl-(1->2)-beta-D-mannosyl)-bis(myo-inositol) 1,3'-phosphate (R12340)

Substrates:
GDP-alpha-D-mannose; bis(myo-inositol) 1,3'-phosphate; 2-O-(beta-D-mannosyl)-bis(myo-inositol) 1,3'-phosphate

Products:
GDP; 2-O-(beta-D-mannosyl-(1->2)-beta-D-mannosyl)-bis(myo-inositol) 1,3'-phosphate; 2-O-(beta-D-mannosyl)-bis(myo-inositol) 1,3'-phosphate

The enzyme described above: GDP-mannose:di-myo-inositol-1,3'-phosphate beta-1,2-mannosyltransferase
EC 2.4.1.361
Class: Transferases > Glycosyltransferases > Hexosyltransferases
Systematic name: GDP-alpha-D-mannose:bis(myo-inositol)-1,3'-phosphate 2-beta-D-mannosyltransferase
Also called: MDIP synthase

Comment:
The enzyme from the hyperthermophilic bacterium Thermotoga maritima is involved in the synthesis of the solutes 2-O-(beta-D-mannosyl)-bis(myo-inositol) 1,3'-phosphate and 2-O-(beta-D-mannosyl-(1->2)-beta-D-mannosyl)-bis(myo-inositol) 1,3'-phosphate.

Orthologs:
GDP-mannose:di-myo-inositol-1,3'-phosphate beta-1,2-mannosyltransferase (K23395)

History:
EC 2.4.1.361 created 2019

References:
Rodrigues MV et al. A unique beta-1,2-mannosyltransferase of Thermotoga maritima that uses di-myo-inositol phosphate as the mannosyl acceptor. J Bacteriol 191:6105-15 (2009) PMID:19648237
